MSI1 (SGD:S000000399)
Organism: Saccharomyces cerevisiae S288C
Type: Gene Ontology causal activity model

Annotated activities:
- MSI1 acts in DNA replication-dependent chromatin assembly [PMID 9030687]
Other statements:
- MSI1 (contributes to histone binding) [PMID 16503640]
- MSI1 (located in cytoplasm) [PMID 11238915]
- MSI1 (located in nucleus) [PMID 11238915]
- MSI1 (part of CAF-1 complex) [PMID 9030687]